A lipid-related gene of Arabidopsis thaliana (LIPID MAPS Proteome Database).

EC Number: 3.5.1.-
KEGG pathways: Metabolic pathways
GO function: UDP-3-O-[3-hydroxymyristoyl] N-acetylglucosamine deacetylase activity (IMP)
GO process: lipid A biosynthetic process (IEA); lipid X metabolic process (IMP)
GO component: mitochondrion (IDA)
Domains: Ribosomal protein S5 domain 2-type fold; UDP-3-O-acyl N-acetylglucosamine deacetylase; UDP-3-O-acyl N-acetylglucosamine deacetylase, C-terminal; UDP-3-O-acyl N-acetylglucosamine deacetylase, N-terminal

The entry described above is AT1G25145, UDP-3-O-acyl N-acetylglycosamine deacetylase family protein (Arabidopsis thaliana).